# MRR1 regulon (part 3 of 3)

Organism: Candida parapsilosis CDC317
Source: YEASTRACT+
Targets: 3793 genes: 0 with DNA binding evidence, 3793 with expression evidence, 0 with both
Sign: positive means that the factor raises the gene's expression

CPAR2_802610, CPAR2_802690, CPAR2_802700, CPAR2_802710, CPAR2_802940, CPAR2_803020, CPAR2_803030, CPAR2_803040, CPAR2_803080, CPAR2_803100, CPAR2_803160, CPAR2_803190, CPAR2_803430, CPAR2_803500, CPAR2_803540, CPAR2_803590, CPAR2_803750, CPAR2_803880, CPAR2_804040, CPAR2_804080, CPAR2_804090, CPAR2_804290, CPAR2_804380, CPAR2_804400, CPAR2_804410,
CPAR2_804530, CPAR2_804790, CPAR2_804800, CPAR2_804820, CPAR2_804880, CPAR2_804900, CPAR2_805020, CPAR2_805150, CPAR2_805230, CPAR2_805300, CPAR2_806350, CPAR2_806390, CPAR2_806410, CPAR2_806440, CPAR2_806450, CPAR2_806500, CPAR2_806710, CPAR2_806720, CPAR2_806780, CPAR2_806930, CPAR2_807080, CPAR2_807090, CPAR2_807230, CPAR2_807240, CPAR2_807340,
CPAR2_807390, CPAR2_807880, CPAR2_807940, CPAR2_807950, CPAR2_808020, CPAR2_808040, CPAR2_808100, CPAR2_808250, CPAR2_808260, CPAR2_808380, CPAR2_808390, CPAR2_808410, CPAR2_808490, CPAR2_808600, CPAR2_808770, CPAR2_808820, CPAR2_808850, CPAR2_808870, PLB51, ECM331, ERG11, FET3, FTR1, GAL1, GAL10,
GAL7, GCF1, HGC1, HGT10, HIS5, LYS1, MNX1, MNX2, NAG4, PDC11, PDI1, PGA62, PHO15, SER1, TNA1, TPO3, YWP1, ITS2

RNA-seq analysis - TF GOF vs WT (indirect evidence; PMID 35699442). Strain Cp36. Condition: Overnight growth in YPD liquid at 30°C; cells transferred to Sabouraud dextrose agar for 24 h at 30°C; loops used to inoculate 20 mL RPMI (with MOPS, 2% glucose, pH 7.0) at OD600 0.1; incubated at 35°C with shaking at 110 rpm for 8 h;. TF Mrr1 contains the mutation I283R associated to Gain-of-Function. Genes positively regulated (702):
ACO1, ALD5, ALS1, ALS3, CHA1, CIT1, CPAR2_100090, CPAR2_100100, CPAR2_100170, CPAR2_100480, CPAR2_100610, CPAR2_100770, CPAR2_101170, CPAR2_101180, CPAR2_101270, CPAR2_101310, CPAR2_101490, CPAR2_101510, CPAR2_101630, CPAR2_101640, CPAR2_101760, CPAR2_101770, CPAR2_101790, CPAR2_101860, CPAR2_101870,
CPAR2_101980, CPAR2_102000, CPAR2_102220, CPAR2_102480, CPAR2_102550, CPAR2_102750, CPAR2_103190, CPAR2_103320, CPAR2_103330, CPAR2_103540, CPAR2_103600, CPAR2_103610, CPAR2_103620, CPAR2_103670, CPAR2_104070, CPAR2_104430, CPAR2_104510, CPAR2_104980, CPAR2_105000, CPAR2_105020, CPAR2_105080, CPAR2_105130, CPAR2_105380, CPAR2_105480, CPAR2_105520,
CPAR2_105760, CPAR2_106110, FKS1, CPAR2_106570, CPAR2_106580, CPAR2_106640, CPAR2_106740, CPAR2_106910, CPAR2_107140, CPAR2_107280, CPAR2_107290, CPAR2_107310, CPAR2_107460, CPAR2_107630, CPAR2_107750, CPAR2_107900, CPAR2_107940, CPAR2_107950, CPAR2_108170, CPAR2_108180, CPAR2_108240, CPAR2_108310, CPAR2_108810, CPAR2_108940, CPAR2_109270,
CPAR2_109280, CPAR2_109500, CPAR2_109790, CPAR2_109860, CPAR2_109980, CPAR2_200070, CPAR2_200080, CPAR2_200090, CPAR2_200190, CPAR2_200290, CPAR2_200300, CPAR2_200320, PGA1, CPAR2_200390, CPAR2_200400, CPAR2_200420, CPAR2_200560, CPAR2_200590, CPAR2_200600, CPAR2_200650, CPAR2_200760, CPAR2_200770, CPAR2_200830, CPAR2_200870, CPAR2_200930,
CPAR2_200950, CPAR2_201020, CPAR2_201050, CPAR2_201070, CPAR2_201090, CPAR2_201110, CPAR2_201130, CPAR2_201180, CPAR2_201230, CPAR2_201240, CPAR2_201250, CPAR2_201260, CPAR2_201320, CPAR2_201330, CPAR2_201350, CPAR2_201370, CPAR2_201390, CPAR2_201400, CPAR2_201410, CPAR2_201440, CPAR2_201480, ERG2, CPAR2_201500, CPAR2_201520, CPAR2_201530,
CPAR2_201570, CPAR2_201620, CPAR2_201670, CPAR2_201760, CPAR2_201840, CPAR2_201860, CPAR2_201880, CPAR2_201930, CPAR2_201940, CPAR2_201980, CPAR2_201990, CPAR2_202000, CPAR2_202030, CPAR2_202110, CPAR2_202210, CPAR2_202220, CPAR2_202310, CPAR2_202340, CPAR2_202470, CPAR2_202500, CPAR2_202510, CPAR2_202600, CPAR2_202670, CPAR2_202700, CPAR2_202710,
CPAR2_202750, CPAR2_202780, CPAR2_202800, CPAR2_202910, CPAR2_202930, CPAR2_202940, CPAR2_202980, CPAR2_203000, CPAR2_203030, CPAR2_203070, CPAR2_203080, CPAR2_203140, CPAR2_203190, CPAR2_203200, CPAR2_203230, CPAR2_203260, CPAR2_203370, GND1, CPAR2_203540, CPAR2_203550, CPAR2_203580, CPAR2_203630, CPAR2_203700, CPAR2_203750, CPAR2_203880,
CPAR2_203900, CPAR2_203910, CPAR2_203920, CPAR2_203980, CPAR2_203990, CPAR2_204010, CPAR2_204020, CPAR2_204090, CPAR2_204120, CPAR2_204170, CPAR2_204230, CPAR2_204240, CPAR2_204300, CPAR2_204380, CPAR2_204420, CPAR2_204440, CPAR2_204470, CPAR2_204500, CPAR2_204520, CPAR2_204530, CPAR2_204560, CPAR2_204620, CPAR2_204630, CPAR2_204670, CPAR2_204730,
CPAR2_204740, CPAR2_204750, CPAR2_204790, CPAR2_204800, CPAR2_204820, CPAR2_204860, CPAR2_204930, CPAR2_204940, CPAR2_205040, CPAR2_205070, CPAR2_205110, CPAR2_205130, CPAR2_205170, CPAR2_205200, CPAR2_205260, CPAR2_205270, CPAR2_205400, CPAR2_205420, CPAR2_205480, CPAR2_205500, CPAR2_205510, CPAR2_205530, CPAR2_205550, CPAR2_205570, CPAR2_205580,
CPAR2_205600, CPAR2_205630, CPAR2_205640, CPAR2_205710, CPAR2_205720, CPAR2_205750, CPAR2_205760, CPAR2_205780, CPAR2_205820, CPAR2_205920, CPAR2_205960, CPAR2_205980, CPAR2_206060, CPAR2_206080, CPAR2_206150, CPAR2_206170, CPAR2_206180, CPAR2_206190, CPAR2_206210, CPAR2_206310, CPAR2_206320, CPAR2_206330, CPAR2_206440, CPAR2_206480, CPAR2_206520,
CPAR2_206600, CPAR2_206630, CPAR2_206640, CPAR2_206730, CPAR2_206740, CPAR2_206790, CPAR2_206890, CPAR2_206930, CPAR2_206960, CPAR2_207090, CPAR2_207100, CPAR2_207300, CPAR2_207340, CPAR2_207380, CPAR2_207390, CPAR2_207410, CPAR2_207430, CPAR2_207490, CPAR2_207510, CPAR2_207590, CPAR2_207660, CPAR2_207680, CPAR2_207820, CPAR2_207840, CPAR2_207870,
CPAR2_207920, CPAR2_207940, CPAR2_207980, CPAR2_208000, CPAR2_208010, CPAR2_208130, CPAR2_208140, CPAR2_208160, CPAR2_208190, CPAR2_208200, CPAR2_208210, CPAR2_208230, CPAR2_208290, CPAR2_208320, CPAR2_208340, CPAR2_208450, CPAR2_208490, CPAR2_208520, CPAR2_208540, CPAR2_208630, CPAR2_208690, CPAR2_208740, CPAR2_208800, CPAR2_208830, CPAR2_208840,
CPAR2_208850, CPAR2_208860, CPAR2_208870, CPAR2_208950, CPAR2_208960, CPAR2_209020, CPAR2_209140, CPAR2_209180, CPAR2_209230, CPAR2_209340, CPAR2_209390, CPAR2_209400, CPAR2_209430, CPAR2_209470, GWT1, CPAR2_209490, CPAR2_209510, CPAR2_209530, CPAR2_209550, CPAR2_209560, CPAR2_209570, CPAR2_209600, CPAR2_209650, CPAR2_209720, CPAR2_209780,
CPAR2_209820, CPAR2_209830, CPAR2_209840, CPAR2_209850, CPAR2_209890, CPAR2_209920, CPAR2_210000, CPAR2_210010, CPAR2_210030, CPAR2_210040, CPAR2_210050, CPAR2_210070, CPAR2_210110, CPAR2_210150, CPAR2_210160, CPAR2_210200, CPAR2_210210, CPAR2_210230, CPAR2_210250, CPAR2_210260, CPAR2_210270, CPAR2_210280, CPAR2_210290, CPAR2_210310, CPAR2_210400,
CPAR2_210410, CPAR2_210470, CPAR2_210530, CPAR2_210660, CPAR2_210820, CPAR2_210830, CPAR2_210840, CPAR2_210900, CPAR2_210950, CPAR2_211010, CPAR2_211120, CPAR2_211160, CPAR2_211180, CPAR2_211190, CPAR2_211220, CPAR2_211230, CPAR2_211250, CPAR2_211280, CPAR2_211290, CPAR2_211310, CPAR2_211350, CPAR2_211450, CPAR2_211500, CPAR2_211510, CPAR2_211530,
CPAR2_211540, CPAR2_211550, CPAR2_211580, CPAR2_211590, IDH2, CPAR2_211640, CPAR2_211670, CPAR2_211690, CPAR2_211700, CPAR2_211720, CPAR2_211730, CPAR2_211750, CPAR2_211760, CPAR2_211780, CPAR2_211840, CPAR2_212000, CPAR2_212010, CPAR2_212030, CPAR2_212060, CPAR2_212070, CPAR2_212120, CPAR2_212130, CPAR2_212140, CPAR2_212150, CPAR2_212200,
CPAR2_212240, CPAR2_212280, CPAR2_212290, CPAR2_212320, CPAR2_212420, CPAR2_212450, CPAR2_212570, CPAR2_212600, CPAR2_212610, CPAR2_212620, CPAR2_212680, CPAR2_212690, CPAR2_212700, CPAR2_212720, CPAR2_212810, CPAR2_212820, CPAR2_212850, CPAR2_212980, CPAR2_213000, CPAR2_213020, CPAR2_213040, CPAR2_213170, CPAR2_213230, CPAR2_213240, CPAR2_213250,
CPAR2_213290, CPAR2_213310, CPAR2_213320, CPAR2_213360, CPAR2_213410, CPAR2_213420, CPAR2_213440, CPAR2_213470, CPAR2_213480, CPAR2_213500, CPAR2_213550, CPAR2_213560, CPAR2_213590, CPAR2_213600, CPAR2_213630, CPAR2_213650, CPAR2_213660, CPAR2_213810, CPAR2_213830, CPAR2_213870, CPAR2_213880, CPAR2_213910, CPAR2_213920, CPAR2_213930, CPAR2_213970,
CPAR2_214010, CPAR2_214040, CPAR2_214050, CPAR2_214080, CPAR2_214100, CPAR2_214110, CPAR2_214170, CPAR2_300140, CPAR2_300930, CPAR2_301750, PHR1, CPAR2_302170, CPAR2_302250, CPAR2_302600, CPAR2_302880, CPAR2_302960, CPAR2_303140, CPAR2_303400, CPAR2_303460, CPAR2_303610, CPAR2_303820, CPAR2_303950, CDR1B, CPAR2_400150, CPAR2_400240,
CPAR2_400250, CPAR2_400400, CPAR2_400410, CPAR2_400630, CPAR2_400830, CPAR2_400950, CPAR2_401100, CPAR2_401110, CPAR2_401290, CPAR2_401360, CPAR2_401460, CPAR2_401490, CPAR2_401560, CPAR2_401570, CPAR2_401740, CPAR2_401750, CPAR2_402080, CPAR2_402090, CPAR2_402110, CPAR2_402120, CPAR2_402280, CPAR2_402530, CPAR2_402760, CPAR2_403320, CPAR2_403360,
CPAR2_403390, CPAR2_404090, CPAR2_404670, ALS11, CPAR2_405140, CPAR2_405190, CPAR2_405730, CPAR2_405800, CPAR2_406120, CPAR2_406160, CPAR2_406260, CPAR2_406540, CPAR2_406710, CPAR2_406770, CPAR2_407160, CPAR2_407190, CPAR2_407200, CPAR2_407360, CPAR2_407470, CPAR2_407560, CPAR2_407570, CPAR2_407620, CPAR2_407780, CPAR2_500010, CPAR2_500050,
CPAR2_500140, CPAR2_500150, CPAR2_500450, CPAR2_500480, CPAR2_500650, CPAR2_500960, CPAR2_500970, CPAR2_501370, CPAR2_501480, CPAR2_502060, CPAR2_502250, CPAR2_502280, CPAR2_502630, CPAR2_502660, CPAR2_503040, CPAR2_503100, CPAR2_503210, CPAR2_503550, CPAR2_503690, CPAR2_503720, CPAR2_503860, CPAR2_503990, CPAR2_600260, CPAR2_600340, CPAR2_600410,
CPAR2_600710, CPAR2_600870, CPAR2_601120, CPAR2_601480, CPAR2_601490, CPAR2_601540, CPAR2_601840, CPAR2_601920, CPAR2_601950, CPAR2_602070, CPAR2_602240, CPAR2_602250, CPAR2_602390, CPAR2_602400, CPAR2_602570, CPAR2_602820, CPAR2_602910, CPAR2_602940, CPAR2_603150, CPAR2_603350, CPAR2_603760, CPAR2_603800, CPAR2_700120, CPAR2_700270, CPAR2_700300,
CPAR2_700410, CPAR2_700450, CPAR2_700480, CPAR2_700540, CPAR2_700930, CPAR2_700960, CPAR2_701130, CPAR2_701370, CPAR2_701380, CPAR2_701460, CPAR2_701640, CPAR2_701680, CPAR2_701830, CPAR2_701900, CPAR2_701950, CPAR2_702020, CPAR2_702080, CPAR2_702300, CPAR2_702980, CPAR2_702990, CPAR2_703180, CPAR2_703320, CPAR2_703350, CPAR2_703470, CPAR2_703510,
CPAR2_703550, CPAR2_704140, CPAR2_704150, CPAR2_704240, CPAR2_800020, CPAR2_800100, CPAR2_800140, CPAR2_800150, CPAR2_800180, GZF3, CPAR2_800300, CPAR2_800330, CPAR2_800350, CPAR2_800440, CPAR2_800510, CPAR2_800630, CPAR2_800690, CPAR2_800770, DAL81, CPAR2_800980, CPAR2_801100, CPAR2_801150, CPAR2_801170, CPAR2_801320, CPAR2_801440,
CPAR2_801670, CPAR2_801790, CPAR2_801800, CPAR2_801820, CPAR2_802230, CPAR2_802250, CPAR2_802270, CPAR2_802640, CPAR2_803280, CPAR2_803870, CPAR2_804460, CPAR2_804520, CPAR2_804730, CPAR2_804980, CPAR2_804990, CPAR2_805040, CPAR2_805200, CPAR2_805610, CPAR2_805700, CPAR2_805710, CPAR2_805830, CPAR2_805850, CPAR2_805920, CPAR2_806310, CPAR2_806400,
PIR1, CPAR2_806560, CPAR2_806590, CPAR2_806800, CPAR2_807000, CPAR2_807010, CPAR2_807040, CPAR2_807110, CPAR2_807180, CPAR2_807260, CPAR2_807360, CPAR2_807440, CPAR2_807500, CPAR2_807510, CPAR2_807700, CPAR2_807710, CPAR2_807720, CPAR2_807750, CPAR2_808180, CPAR2_808190, CPAR2_808520, CPAR2_808570, CPAR2_808620, CPH1, CapafMr01,
DAG7, FPH1, GDH3, GDX1, GRP2, HSX11, KAR2, KGD2, KRE1, LAP4, LPG20, MLS1, MNT2, MNX3, MUP1, OYE32, PDR16, PGA6, PLB3, RPO21, SADH, SAP7, SCH9, SCR2, SCR3,
SOU2, STP4

RNA-seq analysis - TF GOF vs WT (indirect evidence; PMID 35699442). Strain Cp29. Condition: Overnight growth in YPD liquid at 30°C; cells transferred to Sabouraud dextrose agar for 24 h at 30°C; loops used to inoculate 20 mL RPMI (with MOPS, 2% glucose, pH 7.0) at OD600 0.1; incubated at 35°C with shaking at 110 rpm for 8 h;. TF Mrr1 contains the mutation A854V associated to Gain-of-Function. Genes positively regulated (563):
ADH, ALD5, CIT1, CPAR2_100070, CPAR2_100080, CPAR2_100160, CPAR2_100210, CPAR2_100220, CPAR2_100290, CPAR2_100350, CPAR2_100380, CPAR2_100390, HBT3, CPAR2_100480, CPAR2_100540, CPAR2_100770, CPAR2_100840, CPAR2_101170, CPAR2_101180, CPAR2_101210, CPAR2_101260, CPAR2_101290, CPAR2_101310, CPAR2_101360, CPAR2_101470,
CPAR2_101480, CPAR2_101490, CPAR2_101510, CPAR2_101580, CPAR2_101760, CPAR2_101770, CPAR2_101870, CPAR2_101980, CPAR2_102220, CPAR2_102480, SAP9, CPAR2_102750, CPAR2_102810, CPAR2_102970, CPAR2_103150, CPAR2_103320, CPAR2_103330, CPAR2_103530, CPAR2_103540, CPAR2_103600, CPAR2_103620, CPAR2_103670, CPAR2_103840, CPAR2_104070, CPAR2_104130,
CPAR2_104150, CPAR2_104360, CPAR2_104380, CPAR2_104510, CPAR2_104710, CPAR2_104850, CPAR2_104920, CPAR2_104980, CPAR2_105000, CPAR2_105080, CPAR2_105130, CPAR2_105320, CPAR2_105330, CPAR2_105380, CPAR2_105480, CPAR2_105520, CPAR2_105540, CPAR2_105670, CPAR2_105680, CPAR2_105760, CPAR2_105790, CPAR2_106260, FKS1, CPAR2_106580, CPAR2_106600,
CPAR2_106740, CPAR2_106820, CPAR2_106900, CPAR2_106910, CPAR2_107030, CPAR2_107040, CPAR2_107140, CPAR2_107280, CPAR2_107300, CPAR2_107310, CPAR2_107460, CPAR2_107570, CPAR2_107950, CPAR2_108080, CPAR2_108150, CPAR2_108170, CPAR2_108180, CPAR2_108220, CPAR2_108330, CPAR2_108430, CPAR2_108830, CPAR2_108910, CPAR2_108940, CPAR2_108960, CPAR2_109120,
CPAR2_109260, CPAR2_109270, CPAR2_109280, CPAR2_109380, CPAR2_109500, CPAR2_109510, PHR2, CPAR2_109740, CPAR2_109790, CPAR2_109860, CPAR2_109880, CPAR2_109960, CPAR2_110190, CPAR2_200290, CPAR2_200560, CPAR2_200650, CPAR2_200860, CPAR2_200870, CPAR2_200930, CPAR2_201010, CPAR2_201130, CPAR2_201230, CPAR2_201240, CPAR2_201350, CPAR2_201410,
CPAR2_201460, ERG2, CPAR2_201500, CPAR2_201540, CPAR2_201560, CPAR2_201930, CPAR2_201940, CPAR2_201980, CPAR2_202030, CPAR2_202090, CPAR2_202110, CPAR2_202340, CPAR2_202600, CPAR2_202710, CPAR2_202780, CPAR2_202800, CPAR2_203280, CPAR2_203330, CPAR2_203540, CPAR2_203580, CPAR2_203610, CPAR2_203630, CPAR2_203880, CPAR2_203920, CPAR2_204020,
CPAR2_204090, CPAR2_204100, CPAR2_204120, CPAR2_204240, CPAR2_204300, CPAR2_204380, CPAR2_204440, CPAR2_204470, CPAR2_204550, CPAR2_204620, CPAR2_204630, CPAR2_204730, CPAR2_204750, CPAR2_204800, CPAR2_205040, CPAR2_205280, CPAR2_205500, CPAR2_205570, CPAR2_205760, CPAR2_205820, CPAR2_205960, CPAR2_206170, CPAR2_206310, CPAR2_206480, CPAR2_206580,
CPAR2_206600, CPAR2_206620, CPAR2_206630, CPAR2_206680, CPAR2_206790, CPAR2_207090, CPAR2_207100, CPAR2_207300, CPAR2_207380, CPAR2_207520, CPAR2_207590, CPAR2_207750, CPAR2_207870, CPAR2_208130, CPAR2_208140, CPAR2_208410, CPAR2_208520, CPAR2_208740, CPAR2_208850, CPAR2_208960, CPAR2_209010, CPAR2_209090, CPAR2_209140, CPAR2_209230, CPAR2_209300,
CPAR2_209510, CPAR2_209550, CPAR2_209570, CPAR2_209580, CPAR2_209600, CPAR2_209670, CPAR2_209820, CPAR2_209830, CPAR2_209920, CPAR2_209930, CPAR2_209990, CPAR2_210030, CPAR2_210050, CPAR2_210260, CPAR2_210310, CPAR2_210410, CPAR2_210660, CPAR2_210820, CPAR2_210900, CPAR2_211230, CPAR2_211260, CPAR2_211270, CPAR2_211280, CPAR2_211410, IDH2,
CPAR2_211640, CPAR2_211730, CPAR2_211760, CPAR2_212140, CPAR2_212150, CPAR2_212200, CPAR2_212450, CPAR2_212690, CPAR2_212710, CPAR2_213170, CPAR2_213250, CPAR2_213290, CPAR2_213500, CPAR2_213600, CPAR2_213650, CPAR2_213670, CPAR2_213720, CPAR2_213810, CPAR2_213930, CPAR2_214080, CPAR2_300100, CSA1, CPAR2_300160, CPAR2_301000, CPAR2_301030,
CPAR2_301260, CPAR2_301400, CPAR2_301580, CPAR2_301750, CPAR2_302090, PHR1, CPAR2_302330, CPAR2_302570, CPAR2_302810, CPAR2_302890, CPAR2_302990, CPAR2_303400, CPAR2_303450, CPAR2_303460, CPAR2_303470, CPAR2_303520, CPAR2_303820, CPAR2_303950, CPAR2_303960, CDR1B, CPAR2_400095, CPAR2_400130, CPAR2_400240, CPAR2_400250, CPAR2_400400,
CPAR2_400410, CPAR2_400470, CPAR2_400630, CPAR2_400850, CPAR2_400870, CPAR2_400960, CPAR2_401100, CPAR2_401110, CPAR2_401390, CPAR2_401460, CPAR2_401490, CPAR2_401930, CPAR2_401990, CPAR2_402080, CPAR2_402090, CPAR2_402110, CPAR2_402120, CPAR2_402270, CPAR2_402280, CPAR2_402650, CPAR2_402760, CPAR2_402850, CPAR2_402900, RBT51, CPAR2_402920,
CPAR2_403160, CPAR2_403220, CPAR2_403290, CPAR2_403320, CPAR2_403360, CPAR2_403670, CPAR2_403750, CPAR2_403860, CPAR2_403960, CPAR2_404040, CPAR2_404060, CPAR2_404080, CPAR2_404090, CPAR2_404530, CPAR2_404740, CPAR2_404920, CPAR2_405140, CPAR2_405190, CPAR2_405260, CPAR2_405270, CPAR2_405280, CPAR2_405410, CPAR2_405550, CPAR2_405640, CPAR2_405710,
CPAR2_405730, CPAR2_405840, CPAR2_405960, CPAR2_406100, CPAR2_406470, CPAR2_406540, CPAR2_406560, CPAR2_406710, CPAR2_406750, ERG9, CPAR2_406770, CPAR2_406790, CPAR2_406800, CPAR2_406810, CPAR2_406830, CPAR2_406840, CPAR2_406850, CPAR2_407100, CPAR2_407160, CPAR2_407350, CPAR2_407360, CPAR2_407390, CPAR2_407440, CPAR2_407570, CPAR2_407590,
CPAR2_407620, CPAR2_407640, CPAR2_407660, CPAR2_407710, CPAR2_407780, CPAR2_407910, CPAR2_500140, CPAR2_500150, CPAR2_500260, CPAR2_500390, CPAR2_500450, CPAR2_500480, CPAR2_500580, CPAR2_500620, CPAR2_500650, CPAR2_500720, CPAR2_500830, CPAR2_500850, CPAR2_500880, CPAR2_500890, CPAR2_500970, CPAR2_501070, CPAR2_501080, CPAR2_501240, CPAR2_501480,
CPAR2_501520, CPAR2_501800, CPAR2_501810, CPAR2_501830, CPAR2_502060, CPAR2_502280, CPAR2_502360, CPAR2_502470, CPAR2_502660, CPAR2_502970, CPAR2_502990, CPAR2_503100, CPAR2_503210, CPAR2_503420, CPAR2_503510, CPAR2_503590, CPAR2_503620, CPAR2_503690, CPAR2_503720, CPAR2_503860, CPAR2_503870, CPAR2_504020, CPAR2_504100, CPAR2_600150, CPAR2_600210,
CPAR2_600260, CPAR2_600410, CPAR2_600660, CPAR2_600710, CPAR2_600800, CPAR2_600870, CPAR2_601120, CPAR2_601480, CPAR2_601490, CPAR2_601530, CPAR2_601540, CPAR2_601780, CPAR2_601840, CPAR2_601920, CPAR2_601960, CPAR2_602070, CPAR2_602110, CPAR2_602290, CPAR2_602390, CPAR2_602460, CPAR2_602730, CPAR2_602750, CPAR2_602820, CPAR2_602940, CPAR2_603020,
CPAR2_603150, CPAR2_603750, CPAR2_603760, CPAR2_603800, CPAR2_700120, CPAR2_700300, CPAR2_700340, CPAR2_700430, CPAR2_700480, CPAR2_700540, CPAR2_700740, CPAR2_700930, CPAR2_701130, CPAR2_701310, CPAR2_701320, CPAR2_701350, CPAR2_701370, CPAR2_701380, CPAR2_701390, CPAR2_701460, CPAR2_701830, CPAR2_701900, CPAR2_701910, CPAR2_701920, CPAR2_702080,
CPAR2_702300, CPAR2_702390, CPAR2_702620, SAP92, CPAR2_702800, CPAR2_702980, CPAR2_702990, CPAR2_703240, CPAR2_703930, CPAR2_704030, CPAR2_704070, CPAR2_704150, CPAR2_800020, CPAR2_800100, CPAR2_800110, CPAR2_800180, CPAR2_800470, CPAR2_800510, CPAR2_800520, CPAR2_800550, CPAR2_800690, CPAR2_800840, CPAR2_800980, CPAR2_801030, CPAR2_801340,
ERG25, CPAR2_801440, CPAR2_801620, CPAR2_801640, CPAR2_801790, CPAR2_801800, CPAR2_801990, CPAR2_802110, CPAR2_802230, CPAR2_802250, CPAR2_802640, CPAR2_802990, CPAR2_803150, CPAR2_803280, CPAR2_803600, CPAR2_804470, CPAR2_804510, CPAR2_804520, CPAR2_804640, CPAR2_804730, CPAR2_804750, CPAR2_804940, CPAR2_804980, CPAR2_805010, CPAR2_805030,
CPAR2_805040, CPAR2_805160, CPAR2_805200, CPAR2_805440, CPAR2_805550, CPAR2_805610, CPAR2_805810, CPAR2_805920, CPAR2_806140, CPAR2_806310, CPAR2_806320, CPAR2_806370, CPAR2_806560, CPAR2_806780, CPAR2_806800, CPAR2_806890, CPAR2_806920, CPAR2_807000, CPAR2_807010, CPAR2_807040, CPAR2_807110, CPAR2_807180, CPAR2_807370, CPAR2_807390, CPAR2_807440,
CPAR2_807500, CPAR2_807510, CPAR2_807520, CPAR2_807530, CPAR2_807600, CPAR2_807620, CPAR2_807710, CPAR2_807720, CPAR2_807750, CPAR2_808200, CPAR2_808510, CPAR2_808560, CPAR2_808570, CPAR2_808620, DAG7, FAV3, FPH1, GDX1, GRP2, HSX11, KRE1, LAP4, LAT1, LIP1, LPG20,
LSC1, MNT2, OCH1, PDA1, PDB1, PDR16, PLB3, RTA3, SADH, SAP7, SOU2, TPT1, UPC2

RNA-seq analysis - TF GOF vs WT (indirect evidence; PMID 35699442). Strain Cp29. Condition: Overnight growth in YPD liquid at 30°C; cells transferred to Sabouraud dextrose agar for 24 h at 30°C; loops used to inoculate 20 mL RPMI (with MOPS, 2% glucose, pH 7.0) at OD600 0.1; incubated at 35°C with shaking at 110 rpm for 8 h;. TF Mrr1 contains the mutation A854V associated to Gain-of-Function. Genes negatively regulated (462):
AIP2, AOX2, APC1, ARO1, ATF1, BUL1, PGA4, CPAR2_100330, CPAR2_100360, CPAR2_100370, CPAR2_100990, CPAR2_101130, CPAR2_101350, CPAR2_101520, CPAR2_101710, CPAR2_101810, CPAR2_101820, CPAR2_101970, CPAR2_102020, CPAR2_102090, CPAR2_102110, CPAR2_102120, CPAR2_102140, CPAR2_102250, CPAR2_102340,
CPAR2_102440, CPAR2_102530, CPAR2_102630, CPAR2_103050, CPAR2_103080, CPAR2_103090, CPAR2_103120, CPAR2_103360, CPAR2_103370, CPAR2_103380, CPAR2_103420, CPAR2_103450, CPAR2_103630, CPAR2_103640, HAC1, CPAR2_103860, CPAR2_103980, CPAR2_104000, CPAR2_104060, CPAR2_104400, CPAR2_104420, CPAR2_104590, CPAR2_104930, CPAR2_105140, CPAR2_105370,
CPAR2_105390, CPAR2_105610, CPAR2_105850, CPAR2_106680, CPAR2_106690, CPAR2_106700, CPAR2_106790, SSA2, CPAR2_107090, CPAR2_107100, CPAR2_107220, CPAR2_107340, CPAR2_107620, CPAR2_107810, CPAR2_107990, CPAR2_108340, CPAR2_108360, CPAR2_108370, CPAR2_108520, CPAR2_108550, CPAR2_108880, CPAR2_108915, CPAR2_109160, CPAR2_109390, CPAR2_109640,
CPAR2_109690, CPAR2_109770, CPAR2_109920, CPAR2_109990, CPAR2_110060, CPAR2_110130, CPAR2_110360, CPAR2_110370, CPAR2_110380, CPAR2_110430, CPAR2_200010, CPAR2_200120, CPAR2_200250, CPAR2_200410, CPAR2_200520, CPAR2_200640, CPAR2_200660, CPAR2_200720, CPAR2_200740, CPAR2_200820, CPAR2_200990, CPAR2_201550, CPAR2_201900, CPAR2_201920, CPAR2_202120,
CPAR2_202130, CPAR2_202370, CPAR2_202420, CPAR2_202680, CGA1, CPAR2_203010, CPAR2_203020, CPAR2_203150, CPAR2_203210, CPAR2_203220, CPAR2_203300, CPAR2_203310, CPAR2_203340, CPAR2_203350, CPAR2_203440, CPAR2_203530, CPAR2_203940, CPAR2_203970, CPAR2_204050, CPAR2_204150, CPAR2_204710, CPAR2_204850, CPAR2_204890, CPAR2_204950, CPAR2_205290,
CPAR2_205310, CPAR2_205440, CPAR2_206070, CPAR2_206270, CPAR2_206860, CPAR2_206870, CPAR2_207020, CPAR2_207030, CPAR2_207220, CPAR2_207560, CPAR2_207570, CPAR2_207700, CPAR2_207790, CPAR2_207850, CPAR2_207900, CPAR2_207970, CPAR2_208030, CPAR2_208110, CPAR2_208240, CPAR2_208610, CPAR2_209910, CPAR2_210290, CPAR2_210500, CPAR2_210510, CPAR2_210740,
CPAR2_210750, CPAR2_210960, CPAR2_211570, CPAR2_211710, CPAR2_211790, CPAR2_211880, CPAR2_211920, CPAR2_211980, CPAR2_211990, CPAR2_212100, CPAR2_212460, CPAR2_212630, CPAR2_212670, CPAR2_212860, CPAR2_212870, SOD4, CPAR2_213140, CPAR2_213330, CPAR2_213380, CPAR2_213450, CPAR2_213520, CPAR2_213760, CPAR2_213780, CPAR2_214140, CPAR2_300210,
CPAR2_300320, CPAR2_300420, CPAR2_300570, CPAR2_300580, CPAR2_300610, CPAR2_300620, CPAR2_300630, CPAR2_300660, CPAR2_300730, CPAR2_300740, CPAR2_300780, CPAR2_301290, CPAR2_301300, CPAR2_301630, CPAR2_301680, CPAR2_301740, CPAR2_301870, CPAR2_302540, CPAR2_302560, CPAR2_302690, CPAR2_302790, CPAR2_302800, CPAR2_302900, CPAR2_302910, CPAR2_303310,
CPAR2_303320, CPAR2_303370, CPAR2_303420, CPAR2_304150, CPAR2_304260, CPAR2_400190, CPAR2_400490, CPAR2_400640, CPAR2_400880, CPAR2_400890, PGA53, CPAR2_401450, CPAR2_401550, CPAR2_401660, CPAR2_401790, CPAR2_402130, CPAR2_402140, CPAR2_402160, CPAR2_402250, CPAR2_402260, CPAR2_402370, CPAR2_402580, CPAR2_402590, CPAR2_402600, CPAR2_402810,
CPAR2_402870, CPAR2_402940, CPAR2_403090, CPAR2_403200, CPAR2_403260, CPAR2_403440, CPAR2_403560, CPAR2_403710, CPAR2_403820, CPAR2_403880, CPAR2_403890, CPAR2_404190, CPAR2_404260, CPAR2_404560, CPAR2_404660, CPAR2_404710, ALS6, ALS7, CPAR2_404840, CPAR2_405400, CPAR2_405470, CPAR2_405830, CPAR2_405850, CPAR2_405870, CPAR2_406030,
CPAR2_406050, CPAR2_406200, CPAR2_406340, CPAR2_406510, CPAR2_406660, CPAR2_406680, CPAR2_406690, CPAR2_406740, CPAR2_406930, CPAR2_407060, CPAR2_407150, CPAR2_407230, CPAR2_407280, CPAR2_407400, CPAR2_407480, CPAR2_407490, CPAR2_407720, CPAR2_407950, CPAR2_500170, CPAR2_500220, CPAR2_500330, CPAR2_500490, CPAR2_500510, CPAR2_500530, CPAR2_500770,
CPAR2_500860, CPAR2_501050, CPAR2_501300, CPAR2_501415, CPAR2_501620, CPAR2_501660, CPAR2_501910, CPAR2_502090, CPAR2_502160, CPAR2_502450, CPAR2_502460, CPAR2_502700, CPAR2_502790, CPAR2_503080, CPAR2_503130, CPAR2_503330, CPAR2_503880, CPAR2_504080, CPAR2_504210, CPAR2_600350, CPAR2_600460, CPAR2_600530, CPAR2_600590, CPAR2_600600, CPAR2_600750,
CPAR2_600940, CPAR2_601010, CPAR2_601420, CPAR2_601710, CPAR2_601720, CPAR2_601930, CPAR2_602000, CPAR2_602420, CPAR2_602440, CPAR2_602450, CPAR2_602590, CPAR2_602600, CPAR2_602610, CPAR2_602760, CPAR2_602990, CPAR2_603000, CPAR2_603050, SUN41, CPAR2_603100, CPAR2_603380, CPAR2_603550, CPAR2_603570, CPAR2_603610, CPAR2_700010, CPAR2_700030,
CPAR2_700070, CPAR2_700240, CPAR2_700500, CPAR2_700670, CPAR2_700910, CPAR2_700970, CPAR2_700980, CPAR2_701480, CPAR2_701500, CPAR2_701510, CPAR2_701670, CPAR2_701750, CPAR2_701840, CPAR2_701870, CPAR2_702150, CPAR2_702530, CPAR2_702550, CPAR2_702650, CPAR2_702680, CPAR2_702760, CPAR2_702920, CPAR2_702930, CPAR2_703310, CPAR2_703370, CPAR2_703380,
CPAR2_703390, CPAR2_703480, CPAR2_703490, CPAR2_703770, CPAR2_703880, CPAR2_703950, CPAR2_704010, CPAR2_704130, CPAR2_704280, CPAR2_704370, CPAR2_800070, REP1, CPAR2_800090, CPAR2_800160, CPAR2_800250, CPAR2_800370, CPAR2_800410, CPAR2_800530, CPAR2_800580, CPAR2_800720, CPAR2_800950, CPAR2_800960, CPAR2_801090, CPAR2_801250, CPAR2_801450,
CPAR2_801480, CPAR2_801500, CPAR2_801660, CPAR2_801680, FAD3, CPAR2_801890, CPAR2_802040, CPAR2_802060, CPAR2_802240, CPAR2_802600, CPAR2_802720, CPAR2_802770, CPAR2_802890, CPAR2_803030, CPAR2_803040, CPAR2_803330, CPAR2_803380, CPAR2_803450, CPAR2_803480, CPAR2_803500, CPAR2_803540, CPAR2_803750, CPAR2_803800, CPAR2_803810, CPAR2_803900,
CPAR2_804300, CPAR2_804380, CPAR2_804550, CPAR2_804580, CPAR2_804790, CPAR2_804800, CPAR2_805250, CPAR2_805520, CPAR2_805620, CPAR2_805640, CPAR2_805710, CPAR2_805900, CPAR2_806000, CPAR2_806390, CPAR2_806500, CPAR2_806620, CPAR2_806710, CPAR2_806720, CPAR2_806970, CPAR2_806980, CPAR2_807220, CPAR2_807230, CPAR2_807240, CPAR2_807340, CPAR2_807810,
CPAR2_807880, CPAR2_807940, CPAR2_807990, CPAR2_808010, CPAR2_808020, CPAR2_808410, CPAR2_808770, CPAR2_808890, PLB51, CPAR2_809050, CUP9, DBF2, EFG1, FCY23, FET3, GCV1, GCV2, GLN4, HGT10, HIS5, HOM2, LYS1, MES1, MLT1, NAG4,
PDI1, PHO15, PMA1, ROD1, SAPP2, SER1, SFC1, SMF12, TNA1, TPO3, TRP2, YWP1

Systematic name: CPAR2_807270
